Relations of Homo sapiens MIR4321 in Comparative Toxicogenomics Database, through Pathway Commons

MIR4321 is affected by cisplatin [PMID 27392435]; decabromodiphenyl ether [PMID 34166751]; sodium fluoride [PMID 26339601].